Regulon: FEZ regulon
Species: Arabidopsis thaliana
Database: ATRM (Arabidopsis Transcriptional Regulatory Map)
Regulator gene: AT1G26870, NAC (No Apical Meristem) domain transcriptional regulator superfamily protein

Activated targets (1):
- SMB (AT1G79580), NAC (No Apical Meristem) domain transcriptional regulator superfamily protein: PMID 19081078
